Regulon: Fur regulon
Organism: Proteus mirabilis HI4320
Source: RegPrecise 3
Regulator type: Transcription factor
Regulation mode: repressor (activator)
Size: 91 genes in 35 operons
Method: comparative genomics reconstruction; positions are relative to the first gene's start codon
Biological process: Iron homeostasis
Effector: Iron ion, (Fe2+)
Regulator family: FUR
Regulator locus tag: PMI0543
Regulog: Fur - Enterobacteriales

Regulated operons:
- fur. Sites: AATATTGAGAATGATAATT at -179 (score 4.2); GAGAATGATAATTATTCAA at -173 (score 4.5). Genes: fur (PMI0543): ferric uptake transcription regulator.
- PMI2204. Sites: AATAATGATAAACACTATT at -149 (score 4.5); AATAATGAAACCTATTTTC at -84 (score 4.3). Genes: PMI2204: pirin-like protein.
- PMI2675-PMI2676-PMI2677-PMI2678-modD-prrA. Site: AATAACGATTATTAATATA at -42 (score 4.4). Genes: PMI2675: iron compound ABC transporter, periplasmic protein; PMI2676: iron compound ABC transporter, permease; PMI2677: iron compound ABC transporter, ATP-binding protein; PMI2678: methyltransferase domain protein; modD (PMI2679): molybdenum transport protein; prrA (PMI2680): TonB-dependent receptor.
- ydhY-ydhV-ydhW-ydhX-ydhU-ydhT. Site: ACTAACGATAATTAATTTT at -300 (score 4.1). Genes: ydhY (PMI0070): oxidoreductase, Fe-S subunit; ydhV (PMI0069): aldehyde ferredoxin oxidoreductase; ydhW (PMI0068): subunit of oxidoreductase; ydhX (PMI0067): 4Fe-4S ferridoxin-type protein; ydhU (PMI0066): oxidoreductase, cytochrome b subunit; ydhT (PMI0065): subunit of oxidoreductase.
- PMI3708-PMI3707-yddB. Sites: GATATTGCTTATTATTAAT at -115 (score 4.2); AATATTGATTATAAAAATT at -75 (score 4.2). Genes: PMI3708: ECF-family sigma factor; PMI3707: FecR-like transcriptional regulator; yddB (PMI3706): TonB-dependent receptor.
- PMI2596. Sites: GCAAATGATATTAATTCGC at -64 (score 4.2); GATATTAATTCGCATTAAC at -58 (score 4.4). Genes: PMI2596: siderophore TonB-dependent receptor.
- adhE. Sites: GTAATTAATTATCATTACC at -300 (score 4.5); AATTATCATTACCATTTAA at -294 (score 4). Genes: adhE (PMI1486): iron-containing aldehyde-alcohol dehydrogenase.
- PMI3709. Sites: AATTTTTATAATCAATATT at -115 (score 4.3); ATTAATAATAAGCAATATC at -75 (score 4.5). Genes: PMI3709: TonB-like protein.
- nrpB. Site: GAGAATAATAATGATTAAA at -10 (score 4.5). Genes: nrpB (PMI2604): siderophore ABC transporter, ATP-binding/permease protein.
- phsA. Site: GAAAATAATTATCATTTTA at -191 (score 5). Genes: phsA (PMI1814): thiosulfate reductase precursor.
- PMI3448. Site: TCAAATGCGAATCATTTTC at -95 (score 4). Genes: PMI3448: lipoprotein.
- PMI0363. Sites: TAGAATAATAATAATTATC at -103 (score 4.9); AATAATAATTATCATTAGT at -97 (score 5). Genes: PMI0363: TonB-dependent siderophore receptor.
- cjrA-cjrB. Sites: GATATTGATAATTATTCTT at -75 (score 4.8); GATAATTATTCTTATTAAT at -69 (score 4.6). Genes: cjrA (PMI1551): putative lipoprotein of unknown function DUF399; cjrB (PMI1550): TonB family protein.
- hemR. Sites: TGTAATGATAATAATTATC at -4 (score 5.1); GATAATAATTATCATTAAC at 2 (score 5.4). Genes: hemR (PMI0409): TonB-edependent hemin receptor.
- ftnA. Sites: GTTAATGATAATCAATTCC at -184 (score 4.7); GATAATCAATTCCATTAAT at -178 (score 4.1). Genes: ftnA (PMI1007): ferritin.
- yiuB-yiuC. Sites: GATAATGGTAACTATTATC at -96 (score 4.8); GGTAACTATTATCGTTATA at -90 (score 4.3). Genes: yiuB (PMI0229): ferric-enterobactin ABC-transporter, permease component; yiuC (PMI0230): ferric-enterobactin ABC transporter ATP-binding protein.
- feoA-feoB-PMI2922. Sites: AAAGATGGTTATAATTCTC at -138 (score 4); GGTTATAATTCTCATTTGC at -132 (score 4.3); GTTAATAATTATCAGTATC at -59 (score 4.8); AATTATCAGTATCATTATT at -53 (score 4.6). Genes: feoA (PMI2920): ferrous iron transport protein A; feoB (PMI2921): ferrous iron transport protein B; PMI2922: ferrous iron transport protein C.
- sitA-sitB-sitC-sitD. Sites: TGAAATGATATTGATAATC at -63 (score 4.2); GATATTGATAATCATTATC at -57 (score 5.5). Genes: sitA (PMI1027): iron ABC transporter, periplasmic substrate-binding protein; sitB (PMI1026): ATP-binding protein for iron and manganese ABC transporter; sitC (PMI1025): iron ABC transporter, membrane protein; sitD (PMI1024): iron ABC transporter, membrane protein.
- hemP-hemR-hemR-hemS-hemT-hemU-hemV. Sites: GATAACGATAATGATTATC at -52 (score 5.1); GATAATGATTATCATAATC at -46 (score 5.4); GATTATCATAATCATAACC at -40 (score 4.4). Genes: hemP (PMI1424): hemin uptake protein; hemR (PMI1425): TonB-dependent outer membrane hemin receptor; hemR (PMI1426): TonB-dependent outer membrane hemin receptor; hemS (PMI1427): hemin transport protein; hemT (PMI1428): hemin ABC transporter, substrate-binding protein; hemU (PMI1429): hemin transport ABC permease protein; hemV (PMI1430): hemin transport system ATP-binding protein.
- sufA-sufB-sufC-sufD-sufS-sufE. Sites: GATAAGGGTTATCATTACC at -66 (score 4.4); GGTTATCATTACCATTAGA at -60 (score 4). Genes: sufA (PMI1416): scaffold protein for iron-sulfur cluster assembly; sufB (PMI1415): FeS assembly protein; sufC (PMI1414): FeS assembly ATPase; sufD (PMI1413): FeS assembly protein; sufS (PMI1412): Selenocysteine lyase; sufE (PMI1411): cysteine desulfuration protein.
- yjjZ. Sites: AATAATGAAAATCATTATC at -27 (score 5.3); GAAAATCATTATCATTAAC at -21 (score 5.2). Genes: yjjZ (PMI2497): putative membrane protein.
- bfd-bfr. Sites: TGAAATAACAATGATTATC at -57 (score 4.2); AACAATGATTATCATTTAC at -51 (score 4.8). Genes: bfd (PMI3252): bacterioferritin-associated ferredoxin; bfr (PMI3253): bacterioferrin.
- viuB. Sites: AATAGTGATAATGACTATC at -66 (score 4.6); GATAATGACTATCATTATT at -60 (score 5). Genes: viuB (PMI1437): FAD-binding 9 siderophore-interacting domain protein.
- ybtX. Sites: GTTAATGCGAATTAATATC at -217 (score 4.1); GCGAATTAATATCATTTGC at -211 (score 4.2). Genes: ybtX (PMI2597): MFS siderophore permease, RhtX/FptX family.
- PMI0176-PMI0175-yijD-ycdO-ycdB. Sites: AAGAATAATAACAATTATC at -41 (score 4.6); AATAACAATTATCATTCAA at -35 (score 4.3). Genes: PMI0176: periplasmic protein involved in Fe2+ uptake; PMI0175: hypothetical protein; yijD (PMI0174): iron permease FTR1; ycdO (PMI0173): Ferrous ion transport periplasmic protein; ycdB (PMI0172): Dyp-type peroxidase.
- sodA. Sites: GGATATGATAATGATTTTC at -95 (score 4.6); GATAATGATTTTCATTAAC at -89 (score 5.2). Genes: sodA (PMI3036): manganese/iron superoxide dismutase.
- sapA-sapB-sapC-sapD-sapF. Site: GATAATCTTTATCATTAGC at -131 (score 4.7). Genes: sapA (PMI1378): ABC peptide transport periplasmic protein; sapB (PMI1379): ABC peptide transport permease protein; sapC (PMI1380): ABC peptide transport permease protein; sapD (PMI1381): ABC peptide transport ATPase protein; sapF (PMI1382): ABC peptide transport ATPase protein.
- PMI1869. Sites: GATAATTATACTCATTAAA at -220 (score 4.7); AGTAATATTAATAATTATC at -199 (score 4.3); ATTAATAATTATCTTTCTT at -193 (score 4.1). Genes: PMI1869: putative membrane protein.
- exbB-exbD. Site: AGTAATGATAATTACTATC at -170 (score 4.8). Genes: exbB (PMI0029): TonB-dependent siderophore transporter component ExbB; exbD (PMI0030): TonB-dependent siderophore transporter component ExbD.
- YbtX-PMI2598-irp2-nrpS-nrpU-nrpT-nrpA. Sites: GTTAATGCGAATTAATATC at -217 (score 4.1); GCGAATTAATATCATTTGC at -211 (score 4.2). Genes: YbtX (PMI2597): MFS-family transporter; PMI2598: putative Methyltransferase type 12; irp2 (PMI2599): non-ribosomal peptide synthase (siderophore synthase); nrpS (PMI2600): non-ribosomal peptide synthase (siderophore synthase); nrpU (PMI2601): thiazolinyl-S-HMWP1 reductase, siderophore synthesis; nrpT (PMI2602): siderophore biosynthetic protein (thioesterase); nrpA (PMI2603): siderophore ABC transporter, ATP-binding/permease protein.
- PMI2503. Sites: TGAATTGATAACAATTATC at -75 (score 4.2); GATAACAATTATCATTACT at -69 (score 4.6). Genes: PMI2503: putative enterochelin esterase.
- PMI0232-PMI0233-PMI0234-PMI0235-PMI0236-PMI0237-PMI0238-PMI0239. Sites: GAGAATGAGATTGATTATT at -158 (score 4.4); GAGATTGATTATTATTTAC at -152 (score 4.7). Genes: PMI0232: siderophore biosynthesis protein, IucA / IucC family; PMI0233: TonB-dependent siderophore receptor; PMI0234: putative lysine/ornithine decarboxylase; PMI0235: putative cystathionine beta-synthase; PMI0236: octopine/opine/tauropine dehydrogenase; PMI0237: Major facilitator superfamily MFS-1; PMI0238: iron ABC transporter, periplasmic substrate-binding protein; PMI0239: putative nuclease or transcriptional regulator.
- PMI0231. Sites: GTAAATAATAATCAATCTC at -80 (score 4.7); AATAATCAATCTCATTCTC at -74 (score 4.6). Genes: PMI0231: citrate lyase beta chain.
- ireA. Sites: GATAATATTAATCATTCTC at -55 (score 4.8); ATTAATCATTCTCATTACT at -49 (score 4.3). Genes: ireA (PMI1945): TonB-dependent ferric siderophore receptor.
- fatB-fatD-fatC-fecE. Site: GTGAATTAGTATCATTACT at -121 (score 4.1). Genes: fatB (PMI2957): iron ABC transporter, substrate-binding protein; fatD (PMI2958): iron ABC transporter, permease component; fatC (PMI2959): iron ABC transporter, permease component; fecE (PMI2960): iron ABC transporter, ATP-binding protein.
